Organism: Homo sapiens
Source: HGNC, mainclass

Members (6):
VPS11, VPS16, VPS18, VPS33A, VPS39, VPS41

Category: HOPS complex